hsa-miR-3195
Homo sapiens, miRTarBase

Content: experimentally tested microRNA to target interactions; genes are those of the organism named

Weak evidence from HITS-CLIP, PMID 19536157 (1):
- NPBWR1 (neuropeptides B and W receptor 1)

Weak evidence from HITS-CLIP, PMID 23313552 (2):
- PHLDA2 (pleckstrin homology like domain family A member 2)
- REPIN1 (replication initiator 1)

Weak evidence from PAR-CLIP, PMID 21572407 (1):
- VWA7 (von Willebrand factor A domain containing 7)

Weak evidence from PAR-CLIP, PMID 23446348 (2):
- VDR (vitamin D receptor)
- PER1 (period circadian regulator 1)

Weak evidence from PAR-CLIP, PMID 23592263 (16):
ISL2 MSX2 RNASEK CASZ1 SNORC LHFPL3 SIX5 MIB2 C10orf55 HMX1 VGF INO80E CTDNEP1 AIP UCK1 ARC

Weak evidence from PAR-CLIP, PMID 26701625 (1):
RHBDD1
